Organism: Thermus thermophilus (strain ATCC 27634 / DSM 579 / HB8)

Member: D-alanine--D-alanine ligase, gene ddl (TTHA1587), UniProt Q5SHZ3, EC 6.3.2.4
  2 D-alanine + ATP = D-alanyl-D-alanine + ADP + phosphate + H(+) [RHEA:11224]
  Cofactors: Mg(2+), Mn(2+)
  Location: Cytoplasm
  Function: Cell wall formation.
  Evidence for the pathway: by sequence model
Member: UDP-N-acetylglucosamine 1-carboxyvinyltransferase, gene murA (TTHA0140), UniProt Q5SM03, EC 2.5.1.7
  phosphoenolpyruvate + UDP-N-acetyl-alpha-D-glucosamine = UDP-N-acetyl-3-O-(1-carboxyvinyl)-alpha-D-glucosamine + phosphate [RHEA:18681]
  Location: Cytoplasm
  Evidence for the pathway: by sequence model
Member: UDP-N-acetylenolpyruvoylglucosamine reductase, gene murB (TTHA1086), UniProt Q5SJC8, EC 1.3.1.98
  UDP-N-acetyl-alpha-D-muramate + NADP(+) = UDP-N-acetyl-3-O-(1-carboxyvinyl)-alpha-D-glucosamine + NADPH + H(+) [RHEA:12248]
  Cofactors: FAD
  Location: Cytoplasm
  Function: Cell wall formation.
  Evidence for the pathway: by sequence model
Member: UDP-N-acetylmuramoylalanine--D-glutamate ligase, gene murD (TTHA1082), UniProt Q5SJD2, EC 6.3.2.9
  UDP-N-acetyl-alpha-D-muramoyl-L-alanine + D-glutamate + ATP = UDP-N-acetyl-alpha-D-muramoyl-L-alanyl-D-glutamate + ADP + phosphate + H(+) [RHEA:16429]
  Location: Cytoplasm
  Evidence for the pathway: by sequence model
Member: Glutamate racemase, gene murI (TTHA1643), UniProt Q5SHT7, EC 5.1.1.3
  L-glutamate = D-glutamate [RHEA:12813]
  Evidence for the pathway: by sequence model

Pathway: peptidoglycan biosynthesis (cell wall biogenesis) in Thermus thermophilus (strain ATCC 27634 / DSM 579 / HB8).
